# conserved hypothetical protein (PA5071)

Organism: Pseudomonas aeruginosa PAO1
Location: Cytoplasmic
General function: rRNA processing
Specific function: methyltransferase activity